2,2',4,4',5-brominated diphenyl ether
Caenorhabditis elegans, Comparative Toxicogenomics Database, MeSH C477694

Effects on cell and tissue processes:
- 2,2',4,4',5-brominated diphenyl ether results in decreased nematode larval development (PMID 27566445)
- 2,2',4,4',5-brominated diphenyl ether results in decreased sexual reproduction (PMID 27566445)
